ATP + Creatine = ADP + N-Phospho-creatine ( Arginine and Proline metabolism )
Source: INOH, through Pathway Commons. Organism: Homo sapiens.
These relations were computed from reaction records, so a cited paper may support only one of the underlying steps. Where INOH names a whole class, such as kinases, every member is listed, tested or not.

Relations between its molecules:
creatine is consumed under control of CKB [PMID 2883200, 3034271]; CKMT1A, CKMT1B, CKMT2 [PMID 1917943, 2914937]; CKM.
N-phosphocreatine is consumed under control of CKB, CKM, CKMT1A, CKMT1B, CKMT2.
creatine is used to produce N-phosphocreatine.
N-phosphocreatine is used to produce ATP, creatine.
CKB controls production of creatine [PMID 2883200, 3034271]; N-phosphocreatine.
CKM controls production of N-phosphocreatine, creatine.
Each of CKMT1A, CKMT1B, CKMT2 controls production of creatine [PMID 1917943, 2914937]; N-phosphocreatine.
ADP reacts with N-phosphocreatine.

Genes (5): CKB, CKM, CKMT1A, CKMT1B, CKMT2
Small molecules (4): ADP; ATP; N-phosphocreatine; creatine